Data on one enzyme class from the literature (BRENDA) (part 1 of 6)
Reaction and mechanism in Rattus norvegicus: CMP-N-acetyl-beta-neuraminate + beta-D-galactosyl-R = CMP + N-acetyl-alpha-neuraminyl-(2->6)-beta-D-galactosyl-R (Val220 participates in binding the common cytidine moiety in substrate CMP-NeuAc and inhibitor CDP) [Datta 1995]
Natural substrates and products in Rattus norvegicus: CMP-N-acetylneuraminate + beta-D-galactosyl-1,4-N-acetyl-beta-D-glucosaminyl-R -> CMP + alpha-N-acetylneuraminyl-2,6-beta-D-galactosyl-1,4-N-acetyl-beta-D-glucosaminyl-R (R: glycoprotein or glycopeptide) [Jain 1993]; CMP-N-acetylneuraminate + beta-D-galactosyl-1,4-N-acetyl-beta-D-glucosaminyl-R -> CMP + alpha-N-acetylneuraminyl-2,6-beta-D-galactosyl-1,4-N-acetyl-beta-D-glucosaminyl-R (regulation of enzyme expression) [Jain 1993]; the enzyme functions in Golgi vesicles to terminally sialylate the N-linked oligosaccharides of glycoproteins [Chen 2003]; addition of alpha2,6-linked sialic acid to the Gal1,4GlcNAc sequence, the preferred ligand for galectin-1, inhibits recognition of this saccharide ligand by galectin-1. The enzyme sialylates N-glycans on CD45, a receptor tyrosine phosphatase that is a T cell receptor for galectin-1. ST6Gal I expression abrogates the reduction in CD45 tyrosine phosphatase activity that results from galectin1 binding. Sialylation of CD45 by the ST6Gal I also prevents galectin-1-induced clustering of CD45 on the T cell surface, an initial step in galectin-1 cell death. Regulation of glycoprotein sialylation may control susceptibility to cell death at specific points during T cell development and peripheral activation [Amano 2003]; CMP-N-acetylneuraminate + beta-D-galactosyl-(1->4)-N-acetyl-beta-D-glucosamine -> CMP + alpha-N-acetylneuraminyl-(2->6)-beta-D-galactosyl-(1->4)-N-acetyl-beta-D-glucosamine [Meng 2013]
Substrates and products in Rattus norvegicus: CMP-9-acetamido-N-acetylneuraminate + asialo-alpha1-acid glycoprotein -> ? [Gross 1989]; CMP-9-amino-N-acetylneuraminate + asialo-alpha1-acid glycoprotein -> ? [Gross 1989]; CMP-9-azido-N-acetylneuraminate + asialo-alpha1-acid glycoprotein -> ? [Gross 1989]; CMP-9-benzamido-N-acetylneuraminate + asialo-alpha1-acid glycoprotein -> ? [Gross 1989]; CMP-9-hexanoylamido-N-acetylneuraminate + asialo-alpha1-acid glycoprotein -> ? [Gross 1989]; CMP-N-acetylneuraminate + asialo-ceruloplasmin -> CMP + ceruloplasmin [Gross 1989, Hickman 1970]; CMP-N-acetylneuraminate + asialo-orosomucoid -> CMP + orosomucoid [Gross 1989]; CMP-N-acetylneuraminate + beta-D-galactosyl-1,4-N-acetyl-beta-D-glucosaminyl-R -> CMP + alpha-N-acetylneuraminyl-2,6-beta-D-galactosyl-1,4-N-acetyl-beta-D-glucosaminyl-R (acceptor substrate specificity) [Gross 1989, Weinstein 1982a, Nagpurkar 1996, Nakamura 1997]; CMP-N-acetylneuraminate + beta-D-galactosyl-1,4-N-acetyl-beta-D-glucosaminyl-R -> CMP + alpha-N-acetylneuraminyl-2,6-beta-D-galactosyl-1,4-N-acetyl-beta-D-glucosaminyl-R (transfers sialic acid to terminal positions on N-linked glycans) [Gross 1989, Weinstein 1982a, Weinstein 1982b]; CMP-N-acetylneuraminate + beta-D-galactosyl-1,4-N-acetyl-beta-D-glucosaminyl-R -> CMP + alpha-N-acetylneuraminyl-2,6-beta-D-galactosyl-1,4-N-acetyl-beta-D-glucosaminyl-R (sialic acid is linked to C-6 of the galactose residue) [Gross 1989, Hickman 1970, Weinstein 1982a, Weinstein 1982b, Bernacki 1975, Fast 1993, Jain 1993, Van Dorst 1996, Datta 1995, Nagpurkar 1996, Nakamura 1997, Dufner 2000, Gross 1995, Kim 2003]; CMP-N-acetylneuraminate + beta-D-galactosyl-1,4-N-acetyl-beta-D-glucosaminyl-R -> CMP + alpha-N-acetylneuraminyl-2,6-beta-D-galactosyl-1,4-N-acetyl-beta-D-glucosaminyl-R (donor substrate specificity) [Gross 1989, Dufner 2000]; CMP-N-acetylneuraminate + asialo-apoceruloplasmin -> CMP + apoceruloplasmin (best substrate) [Hickman 1970]; CMP-N-acetylneuraminate + asialo-chorionic gonadotropin -> CMP + chorionic gonadotropin (acceptor protein from human source) [Hickman 1970]; CMP-N-acetylneuraminate + asialo-fetuin -> CMP + fetuin [Hickman 1970, Bernacki 1975, Kim 2003]; CMP-N-acetylneuraminate + asialo-fibrinogen -> CMP + fibrinogen [Hickman 1970]; CMP-N-acetylneuraminate + asialo-orosomucoid -> CMP + orosomucoid (i.e. asialo-alpha1 acid glycoprotein) [Hickman 1970, Weinstein 1982a, Weinstein 1982b, Datta 1995, Nagpurkar 1996, Nakamura 1997, Gross 1995]; CMP-N-acetylneuraminate + asialo-thyroglobulin -> CMP + thyroglobulin [Hickman 1970]
Substrates and products in Rattus norvegicus: CMP-N-acetylneuraminate + asialo-transferrin -> CMP + transferrin (poor substrate) [Hickman 1970]; CMP-N-acetylneuraminate + beta-D-galactosyl-1,4-N-acetyl-beta-D-glucosaminyl-R -> CMP + alpha-N-acetylneuraminyl-2,6-beta-D-galactosyl-1,4-N-acetyl-beta-D-glucosaminyl-R (R: glycoprotein or glycopeptide) [Hickman 1970]; CMP-N-acetylneuraminate + beta-D-galactosyl-1,4-N-acetyl-beta-D-glucosaminyl-R -> CMP + alpha-N-acetylneuraminyl-2,6-beta-D-galactosyl-1,4-N-acetyl-beta-D-glucosaminyl-R (the non-reducing terminal galactosyl residue is essential for activity) [Hickman 1970]; thyroglobin is no substrate [Hickman 1970]; no activity with submaxillary asialo-mucin [Hickman 1970, Weinstein 1982a, Weinstein 1982b]; CMP-N-acetylneuraminate + asialo-agalacto-prothrombin -> CMP + agalacto-prothrombin [Weinstein 1982a]; CMP-N-acetylneuraminate + asialo-prothrombin -> CMP + prothrombin [Weinstein 1982a]; CMP-N-acetylneuraminate + asialo-transferrin -> CMP + transferrin [Weinstein 1982a, Nakamura 1997, Chen 2003]; CMP-N-acetylneuraminate + beta-D-galactosyl-1,4-N-acetyl-beta-D-glucosamine -> CMP + alpha-N-acetylneuraminyl-2,6-beta-D-galactosyl-1,4-N-acetyl-beta-D-glucosamine (i.e. N-acetyllactosamine) [Weinstein 1982a]; CMP-N-acetylneuraminate + lacto-N-neotetraose -> ? [Weinstein 1982a]; CMP-N-acetylneuraminate + lactose -> CMP + 6'-sialyllactose (poor substrate) [Weinstein 1982a]; very low activity with prothrombin and native alpha1-acid glycoprotein, no activity with transferrin, asialo-agalacto-alpha1-acid glycoprotein [Weinstein 1982a]; no activity with antifreeze glycoprotein [Weinstein 1982a, Weinstein 1982b]; CMP-N-acetylneuraminate + lactose -> CMP + 6'-sialyllactose [Weinstein 1982b]; CMP-N-acetylneuraminate + beta-D-galactosyl-1,4-N-acetyl-beta-D-glucosaminyl-R -> CMP + alpha-N-acetylneuraminyl-2,6-beta-D-galactosyl-1,4-N-acetyl-beta-D-glucosaminyl-R (substrate specificity for several synthetic trisaccharides) [Van Dorst 1996]; CMP-N-acetylneuraminate + asialo-alpha1-acid glycoprotein -> CMP + alpha1-acid glycoprotein [Datta 1995]; CMP-N-acetylneuraminate + beta-D-galactosyl-1,4-N-acetyl-beta-D-glucosamine -> CMP + alpha-N-acetylneuraminyl-2,6-beta-D-galactosyl-1,4-N-acetyl-beta-D-glucosamine [Nagpurkar 1996]; CMP-N-acetylneuraminate + beta-D-galactosyl-1,4-N-acetyl-beta-D-glucosaminyl-R -> CMP + alpha-N-acetylneuraminyl-2,6-beta-D-galactosyl-1,4-N-acetyl-beta-D-glucosaminyl-R (synthetic disaccharides) [Nagpurkar 1996]
Substrates and products in Rattus norvegicus: CMP-N-acetylneuraminate + beta-D-galactosyl-1,4-N-acetyl-beta-D-glucosaminyl-R -> CMP + alpha-N-acetylneuraminyl-2,6-beta-D-galactosyl-1,4-N-acetyl-beta-D-glucosaminyl-R (CMP-N-acetylneuraminate analogues can serve as donor substrates, i.e. the 5''-amino-, the 5''-N-pentanoylamino-, the 5''-glycylamino-, and the 5''-ethoxycarbonylamino derivative and diammonium (cytidin-5'-yl) [(3-deoxy-D-glycero-beta-D-galacto-2-nonulpyranosyl)onate] phosphate) [Dufner 2000]; no activity with the CMP-NeuAc analogues disodium[(5-acetamido-3,5-dideoxy-D-glycero-beta-D-galacto-2-nonulopyranosyl)onate] (methyl-beta-D-ribofuranosid-5-yl) phosphate and bis(triethylammonium) [(5-acetamido-3,5-dideoxy-D-glycero-beta-D-galacto-2-nonulopyranosyl)onate] [(resorcin-4-yl) (1-deoxy-beta-D-ribofuranosid-5-yl)] phosphate [Dufner 2000]; CMP-N-acetylneuraminate + beta-D-galactosyl-1,4-N-acetyl-beta-D-glucosaminyl-R -> CMP + alpha-N-acetylneuraminyl-2,6-beta-D-galactosyl-1,4-N-acetyl-beta-D-glucosaminyl-R (CMP-N-acetylneuraminate analogues can serve as donor substrates, i.e. formyl-, trifluoroacetyl-, benzyloxycarbonyl-, and amino acetyl-N-neuraminates) [Gross 1995]; CMP-N-aminoacetylneuraminate + asialo-alpha1-acid glycoprotein -> ? [Gross 1995]; CMP-N-formylneuraminate + asialo-alpha1-acid glycoprotein -> ? [Gross 1995]; CMP-N-acetylneuraminate + (Gal-3-O-Me)beta(1-3)(GlcNAc-6-O-Me)beta-O-Me -> CMP + ? (50% of the activity with Galbeta(1-3)GlcNAcbeta-O-Me) [Galan 2003, Galan 2004]; CMP-N-acetylneuraminate + formic acid (2R,3R,4S,5R,6R)-2-((2R,3R,4R,5R,6R)-3-acetylamino-5-hydroxy-2-methoxy-6-methylaminomethyl-tetrahydro-pyran-4-yloxy)-4,5-dihydroxy-6-hydroxymethyl-tetrahydro-pyran-3-yl ester -> CMP + ? (as active as Galbeta(1-3)GlcNAcbeta-O-Me) [Galan 2003]; CMP-N-acetylneuraminate + Galbeta(1-3)GlcNAcbeta-O-Me -> CMP + NeuAcalpha(2-6)Galbeta(1-3)GlcNAcbeta-O-Me [Galan 2003, Galan 2004]; CMP-N-acetylneuraminate + N-((1R,3R,5R,6R,7S,8R,13R,15R,16R,17S)-6,7,17-trihydroxy-5-hydroxymethyl-15-methoxy-2,4,9,11,14-pentaoxa-tricyclo[11.3.1.03,8]heptadec-16-yl)-acetamide -> CMP + ? (as active as Galbeta(1-3)GlcNAcbeta-O-Me) [Galan 2003]; CMP-N-acetylneuraminate + N-((1R,3R,5R,6R,7S,8R,14R,16R,17R,18R)-6,7,18-trihydroxy-5-hydroxymethyl-16-methoxy-11-oxo-2,4,9,15-tetraoxa-12-aza-tricyclo[12.3.1.03,8]octadec-17-yl)-acetamide -> CMP + ? (110% of the activity with Galbeta(1-3)GlcNAcbeta-O-Me) [Galan 2003]; CMP-N-acetylneuraminate + N-((1R,3R,5R,6R,7S,8R,14R,16R,17R,18S)-6,7,18-trihydroxy-5-hydroxymethyl-16-methoxy-2,4,9,12,15-pentaoxa-tricyclo[12.3.1.03,8]octadec-17-yl)-acetamide -> CMP + ? (130% of the activity with Galbeta(1-3)GlcNAcbeta-O-Me) [Galan 2003]
Substrates and products in Rattus norvegicus: CMP-N-acetylneuraminate + (2S,3S,4R,5R,6R)-5-acetylamino-4-hydroxy-6-methoxy-3-((2S,3R,4S,5R,6R)-3,4,5-trihydroxy-6-hydroxymethyl-tetrahydro-pyran-2-yloxy)-tetrahydro-pyran-2-carboxylic acid methyl ester -> CMP + ? [Galan 2004]; CMP-N-acetylneuraminate + (2S,3S,4R,5R,6R)-5-acetylamino-4-hydroxy-6-methoxy-3-((2S,3R,4S,5R,6R)-3,4,5-trihydroxy-6-hydroxymethyl-tetrahydro-pyran-2-yloxy)-tetrahydro-pyran-2-carboxylic acid methyl ester -> CMP + ? (160% of the activity with Galbeta(1-3)GlcNAcbeta-O-Me) [Galan 2004]; CMP-N-acetylneuraminate + (2S,3S,4R,5R,6R)-5-acetylamino-4-hydroxy-6-methoxy-3-((2S,3R,4S,5R,6R)-3,4,5-trihydroxy-6-hydroxymethyl-tetrahydro-pyran-2-yloxy)-tetrahydro-pyran-2-carboxylic acid methylamide -> CMP + ? (0.2% of the activity with Galbeta(1-3)GlcNAcbeta-O-Me) [Galan 2004]; CMP-N-acetylneuraminate + (Gal-3-O-Me)beta(1-3)GlcNAcbeta-O-Me -> CMP + ? (80% of the activity with Galbeta(1-3)GlcNAcbeta-O-Me) [Galan 2004]; CMP-N-acetylneuraminate + Galbeta(1-3)(GlcNAc-6-O-Me)beta-O-Me -> CMP + ? (80% of the activity with Galbeta(1-3)GlcNAcbeta-O-Me) [Galan 2004]; CMP-N-acetylneuraminate + methanesulfonic acid (2R,3S,4R,5R,6R)-5-acetylamino-4-hydroxy-6-methoxy-3-((2S,3R,4S,5R,6R)-3,4,5-trihydroxy-6-hydroxymethyl-tetrahydro-pyran-2-yloxy)-tetrahydro-pyran-2-ylmethyl ester -> CMP + ? (90% of the activity with Galbeta(1-3)GlcNAcbeta-O-Me) [Galan 2004]; CMP-N-acetylneuraminate + N-[(2R,3R,4R,5S,6R)-4-hydroxy-6-(methanesulfonylamino-methyl)-2-methoxy-5-((2S,3R,4S,5R,6R)-3,4,5-trihydroxy-6-hydroxymethyl-tetrahydro-pyran-2-yloxy)-tetrahydro-pyran-3-yl]-acetamide -> CMP + ? (70% of the activity with Galbeta(1-3)GlcNAcbeta-O-Me) [Galan 2004]; CMP-N-acetylneuraminate + N-[(2R,3R,4R,5S,6R)-5-((2S,3R,4S,5R,6R)-4,5-dihydroxy-6-hydroxymethyl-3-methoxy-tetrahydro-pyran-2-yloxy)-6-formylaminomethyl-4-hydroxy-2-methoxy-tetrahydro-pyran-3-yl]-acetamide -> CMP + ? (as active as Galbeta(1-3)GlcNAcbeta-O-Me) [Galan 2004]; CMP-N-acetylneuraminate + N-[(2R,3R,4R,5S,6R)-6-(acetylamino-methyl)-4-hydroxy-2-methoxy-5-((2S,3R,4S,5R,6R)-3,4,5-trihydroxy-6-hydroxymethyl-tetrahydro-pyran-2-yloxy)-tetrahydro-pyran-3-yl]-acetamide -> CMP + ? (60% of the activity with Galbeta(1-3)GlcNAcbeta-O-Me) [Galan 2004]; CMP-N-acetylneuraminate + N-[(2R,3R,4R,5S,6R)-6-aminomethyl-4-hydroxy-2-methoxy-5-((2S,3R,4S,5R,6R)-3,4,5-trihydroxy-6-hydroxymethyl-tetrahydro-pyran-2-yloxy)-tetrahydro-pyran-3-yl]-acetamide -> CMP + ? (50% of the activity with Galbeta(1-3)GlcNAcbeta-O-Me) [Galan 2004]
Substrates and products in Rattus norvegicus: CMP-9-O-acetyl-N-acetylneuraminate + asialo-alpha1-acid glycoprotein -> CMP + ? [Chen 2003]; CMP-N-acetylneuraminate + asialo-fetuin -> CMP + fetuin (recombinant isoform STcys is somewhat more active then the recombinant isoform STtyr) [Chen 2003]; CMP-9''-benzamido-Neu5Ac + N-acetyllactosamine -> ? [Kajihara 2007]; CMP-9''-phenylacetamido-Neu5Ac + N-acetyllactosamine -> ? [Kajihara 2007]; CMP-9''-phenylhexanamido-Neu5Ac + N-acetyllactosamine -> ? [Kajihara 2007]; CMP-9''-phenylpropionamido-Neu5Ac + N-acetyllactosamine -> ? [Kajihara 2007]; cytidine-5'-monophospho-sialic acid + N-acetyllactosamine -> ? [Kajihara 2007]; CMP-N-acetylneuraminate + N-acetyllactosamine -> ? [Liu 2007]; cytidine 5'-monophosphate 3-(axial)-fluoro-N-acetylneuraminic acid + alpha-lactose -> ? ([15N]Phe-labeled ST6Gal-I with a 15fold excess of CMP-3FNeuAc) [Liu 2009]; cytidine 5'-monophosphate 4-O-(4-carboxy-2,2,6,6-tetramethylpiperidine-1-oxyl) + alpha-N-acetyllactosamine -> ? [Liu 2009]; N-acetyllactosamine 4-O-(4-carboxy-2,2,6,6-tetramethylpiperidine-1-oxyl) -> ? ([15N]Phe-labeled ST6Gal-I with a 20fold excess of N-acetyllactosamine 4-O-(4-carboxy-2,2,6,6-tetramethylpiperidine-1-oxyl)) [Liu 2009]; CMP-N-acetylneuraminate + 5-(5-dimethylaminonaphthalene-1-sulfonyl-2-(2-aminoethoxy))ethyl beta-lactose -> CMP + ? [Ogata 2009]; CMP-N-acetylneuraminate + 5-(5-dimethylaminonaphthalene-1-sulfonyl-2-(2-aminoethoxy))ethyl beta-N-acetyllactosamine -> CMP + 5-(5-dimethylaminonaphthalene-1-sulfonyl-2-(2-aminoethoxy)) ethyl beta-N-acetylneuraminic acid alpha-2,6-N-acetyllactosamine [Ogata 2009]; human-like sialylated recombinant thyrotropin with sialic acid bound to galactose by both alpha2-3 and alpha2-6 linkages, similar to the native preparation, obtained in CHO cells modified to produce alpha2,6-sialyltransferase [Damiani 2009]
Metals and ions in Rattus norvegicus: MgCl2 (slight stimulation at 5 mM) [Hickman 1970]; no metal ion requirement [Hickman 1970, Weinstein 1982a]; MnCl2 [Ogata 2009]
Activators (+) in Rattus norvegicus: deoxycholate (9fold stimulation at 0.25%, inhibition at 0.5%) [Hickman 1970]; EDTA (activation) [Hickman 1970]; Triton CF-54/Tween 80 (activation) [Weinstein 1982b]; Triton X-100 [Van Dorst 1996, Nagpurkar 1996]; natural factor from rat colon (stimulation is decreased by CTP, no activation at 0.75 mM CTP) [Nagpurkar 1996]; natural factor from rat colon (partially purified) [Nagpurkar 1996]; natural factor from rat colon (specific, 4fold stimulation by decreasing the Km value for the substrates and increasing Vmax, present in the cytosol, temperature dependent, protease sensitive, independent of metal ions or detergent, unaffceted by monosaccharides) [Nagpurkar 1996]; natural factor from rat colon (may also be present in rat brain and kidney) [Nagpurkar 1996]; Triton CF-54/Tween 80 [Nakamura 1997]; in the sialyltransferase activity assay, FLAG-tagged ST6Gal1 has the highest expression level, which is 1.8- or 4.1fold higher than that of Strep- or His-tagged ST6Gal1, respectively [Ogata 2009]
Inhibitors (-) in Rattus norvegicus: deoxycholate (9fold stimulation at 0.25%, inactivation at 0.5%) [Hickman 1970]; long chain fatty acids (oleic acid, stearic acid, less efficient: palmitic acid, lauric acid, capric acid, caprylic acid or caproic acid, no inhibition by linoleic acid or linolenic acid) [Hickman 1970]; no inhibition by linoleic acid or linolenic acid [Hickman 1970]; CDP (Mn2+ restores activity) [Weinstein 1982a]; CTP [Weinstein 1982a]; EDTA (weak) [Weinstein 1982a]; Aflatoxins (aflatoxins B1, B2a, G1, slightly by aflatoxins B2 and G2, inhibition is probably due to membrane disruption through binding of the aflatoxins and change in enzyme conformation) [Bernacki 1975]; endo F (inactivation due to deglycosylation of the enzyme, best in methanol or ethanol, less efficient than glycanase) [Fast 1993]; glycanase (inactivation due to deglycosylation of the enzyme, best in methanol or ethanol) [Fast 1993]; cycloheximide (reduces the enzyme expression 3fold in normal hepatocytes and 16 to 17fold in Zaidela ascitic hepatoma, but not in cells isolated from the tumor and cultured for 48 h) [Jain 1993]; inhibitory capacity of several synthetic trisaccharides [Van Dorst 1996]; CDP (competitive; wild-type enzyme and mutant V220A) [Datta 1995]; CTP (also decreases the stimulation by the natural cytosolic rat colon factor) [Nagpurkar 1996]; CMP-4-O-[2,2,6,6-tetramethylpiperidine-1-oxyl] [Liu 2007]; CMP-4-O-[4-carboxy-2,2,6,6-tetramethylpiperidinine-1-oxyl] [Liu 2007]; CMP (is an efficient competitive inhibitor) [Liu 2009]
Ki in Rattus norvegicus: 0.0047 mM for CDP (wild-type enzyme) [Datta 1995]; 0.016 mM for CDP (mutant V220A) [Datta 1995]; 0.79 mM for CMP-4-O-[4-carboxy-2,2,6,6-tetramethylpiperidinine-1-oxyl] (pH 6.5, 37°C) [Liu 2007]; 4.07 mM for CMP-4-O-[2,2,6,6-tetramethylpiperidine-1-oxyl] (pH 6.5, 37°C) [Liu 2007]
IC50 in Rattus norvegicus: 1.7 mM for CMP-4-O-[4-carboxy-2,2,6,6-tetramethylpiperidinine-1-oxyl] (pH 6.5, 37°C) [Liu 2007]; 8.7 mM for CMP-4-O-[2,2,6,6-tetramethylpiperidine-1-oxyl] (pH 6.5, 37°C) [Liu 2007]
KM in Rattus norvegicus: 0.03 mM for CMP-9-benzamido-N-acetylneuraminate [Gross 1989]; 0.05 mM for CMP-N-acetylneuraminate (with asialo-alpha1-acid glycoprotein) [Gross 1989, Datta 1995]; 0.12 mM for CMP-9-acetamido-N-acetylneuraminate [Gross 1989]; 0.72 mM for CMP-9-amino-N-acetylneuraminate [Gross 1989]; 0.047 mM for CMP-N-acetylneuraminate [Hickman 1970]; 0.078 mM for asialo-ceruloplasmin (expressed as concentration of acceptor sites) [Hickman 1970]; kinetic data [Weinstein 1982a]; 0.0053 mM for CMP-N-acetylneuraminate [Weinstein 1982a]; 0.016 mM for CMP-N-acetylneuraminate [Weinstein 1982a]; 0.14 mM for asialo-alpha1-acid glycoprotein [Weinstein 1982a]; 0.21 mM for asialo-transferrin [Weinstein 1982a]; 1.62 mM for N-acetyllactosamine [Weinstein 1982a]; 1.67 mM for lacto-N-neotetraose [Weinstein 1982a]; 129 mM for lactose [Weinstein 1982a]; kinetics, several synthetic trisaccharides used as substrates [Van Dorst 1996]; 0.05 mM for CMP-N-acetylneuraminate (wild-type enzyme) [Datta 1995]; 0.33 mM for asialo-alpha1-acid glycoprotein (wild-type enzyme) [Datta 1995]; 0.14 mM for CMP-N-acetylneuraminate (with stimulation by the natural cytosolic crat colon factor) [Nagpurkar 1996]; 0.23 mM for asialo-alpha1-acid glycoprotein (with stimulation by the natural cytosolic crat colon factor) [Nagpurkar 1996]; 0.24 mM for CMP-N-acetylneuraminate (without stimulation by the natural cytosolic crat colon factor) [Nagpurkar 1996]; 0.53 mM for asialo-alpha1-acid glycoprotein (without stimulation by the natural cytosolic crat colon factor) [Nagpurkar 1996]; 0.05 mM for CMP-N-acetylneuraminate [Nakamura 1997]; Km-values for synthetic CMP-N-acetylneuraminate analogues [Dufner 2000]; 0.046 mM for CMP-N-acetylneuraminate [Dufner 2000]; 0.38 mM for CMP-N-acetylneuraminate [Kim 2003]; 1 mM for N-((1R,3R,5R,6R,7S,8R,14R,16R,17R,18R)-6,7,18-trihydroxy-5-hydroxymethyl-16-methoxy-11-oxo-2,4,9,15-tetraoxa-12-aza-tricyclo[12.3.1.03,8]octadec-17-yl)-acetamide (pH 6.5, 37°C) [Galan 2003]; 1.1 mM for N-((1R,3R,5R,6R,7S,8R,14R,16R,17R,18S)-6,7,18-Trihydroxy-5-hydroxymethyl-16-methoxy-2,4,9,12,15-pentaoxa-tricyclo[12.3.1.03,8]octadec-17-yl)-acetamide (pH 6.5, 37°C) [Galan 2003]; 1.7 mM for Galbeta(1-3)GlcNAcbeta-O-Me (pH 6.5, 37°C) [Galan 2003]; 3.3 mM for Formic acid (2R,3R,4S,5R,6R)-2-((2R,3R,4R,5R,6R)-3-acetylamino-5-hydroxy-2-methoxy-6-methylaminomethyl-tetrahydro-pyran-4-yloxy)-4,5-dihydroxy-6-hydroxymethyl-tetrahydro-pyran-3-yl ester (pH 6.5, 37°C) [Galan 2003]; 11.2 mM for (Gal-3-O-Me)beta(1-3)(GlcNAc-6-O-Me)beta-O-Me (pH 6.5, 37°C) [Galan 2003]
KM in Rattus norvegicus: 11.6 mM for N-((1R,3R,5R,6R,7S,8R,13R,15R,16R,17S)-6,7,17-Trihydroxy-5-hydroxymethyl-15-methoxy-2,4,9,11,14-pentaoxa-tricyclo[11.3.1.03,8]heptadec-16-yl)-acetamide (pH 6.5, 37°C) [Galan 2003]; 0.7 mM for Methanesulfonic acid (2R,3S,4R,5R,6R)-5-acetylamino-4-hydroxy-6-methoxy-3-((2S,3R,4S,5R,6R)-3,4,5-trihydroxy-6-hydroxymethyl-tetrahydro-pyran-2-yloxy)-tetrahydro-pyran-2-ylmethyl ester [Galan 2004]; 0.8 mM for N-[(2R,3R,4R,5S,6R)-4-Hydroxy-6-(methanesulfonylamino-methyl)-2-methoxy-5-((2S,3R,4S,5R,6R)-3,4,5-trihydroxy-6-hydroxymethyl-tetrahydro-pyran-2-yloxy)-tetrahydro-pyran-3-yl]-acetamide [Galan 2004]; 1.1 mM for (2S,3S,4R,5R,6R)-5-Acetylamino-4-hydroxy-6-methoxy-3-((2S,3R,4S,5R,6R)-3,4,5-trihydroxy-6-hydroxymethyl-tetrahydro-pyran-2-yloxy)-tetrahydro-pyran-2-carboxylic acid methyl ester [Galan 2004]; 1.4 mM for N-[(2R,3R,4R,5S,6R)-6-(Acetylamino-methyl)-4-hydroxy-2-methoxy-5-((2S,3R,4S,5R,6R)-3,4,5-trihydroxy-6-hydroxymethyl-tetrahydro-pyran-2-yloxy)-tetrahydro-pyran-3-yl]-acetamide [Galan 2004]; 1.7 mM for Galbeta(1-3)GlcNAcbeta-O-Me [Galan 2004]; 2.4 mM for (2S,3S,4R,5R,6R)-5-Acetylamino-4-hydroxy-6-methoxy-3-((2S,3R,4S,5R,6R)-3,4,5-trihydroxy-6-hydroxymethyl-tetrahydro-pyran-2-yloxy)-tetrahydro-pyran-2-carboxylic acid methylamide [Galan 2004]; 3.1 mM for N-[(2R,3R,4R,5S,6R)-5-((2S,3R,4S,5R,6R)-4,5-Dihydroxy-6-hydroxymethyl-3-methoxy-tetrahydro-pyran-2-yloxy)-6-formylaminomethyl-4-hydroxy-2-methoxy-tetrahydro-pyran-3-yl]-acetamide [Galan 2004]; 4.1 mM for (Gal-3-O-Me)beta(1-3)GlcNAcbeta-O-Me [Galan 2004]; 4.3 mM for Galbeta(1-3)(GlcNAc-6-O-Me)beta-O-Me [Galan 2004]; 5.8 mM for N-[(2R,3R,4R,5S,6R)-6-Aminomethyl-4-hydroxy-2-methoxy-5-((2S,3R,4S,5R,6R)-3,4,5-trihydroxy-6-hydroxymethyl-tetrahydro-pyran-2-yloxy)-tetrahydro-pyran-3-yl]-acetamide [Galan 2004]; 11.2 mM for (Gal-3-O-Me)beta(1-3)(GlcNAc-6-O-Me)beta-O-Me [Galan 2004]; 0.147 mM for asialo-alpha1-acid glycoprotein [Chen 2003]; 0.163 mM for asialo-alpha1-acid glycoprotein [Chen 2003]; 0.05 mM for CMP-9''-phenylacetamido-Neu5Ac (pH 5.0, 37°C) [Kajihara 2007]; 0.051 mM for CMP-9''-benzamido-Neu5Ac (pH 5.0, 37°C) [Kajihara 2007]; 0.098 mM for CMP-9''-phenylhexanamido-Neu5Ac (pH 5.0, 37°C) [Kajihara 2007]; 0.12 mM for cytidine-5'-monophospho-sialic acid (pH 5.0, 37°C) [Kajihara 2007]; 0.165 mM for CMP-9''-phenylpropionamido-Neu5Ac (pH 5.0, 37°C) [Kajihara 2007]; 2 mM for N-acetyllactosamine (pH 5.0, 37°C, cosubstrate: CMP-9''-phenylacetamido-Neu5Ac) [Kajihara 2007]; 4.3 mM for N-acetyllactosamine (pH 5.0, 37°C, cosubstrate: cytidine-5'-monophospho-sialic acid) [Kajihara 2007]
KM in Rattus norvegicus: 5.2 mM for N-acetyllactosamine (pH 5.0, 37°C, cosubstrate: CMP-9''-phenylhexanamido-Neu5Ac) [Kajihara 2007]; 6.8 mM for N-acetyllactosamine (pH 5.0, 37°C, cosubstrate: CMP-9''-benzamido-Neu5Ac) [Kajihara 2007]; 10 mM for N-acetyllactosamine (pH 5.0, 37°C, cosubstrate: CMP-9''-phenylpropionamido-Neu5Ac) [Kajihara 2007]; 0.92 mM for 5-(5-dimethylaminonaphthalene-1-sulfonyl-2-(2-aminoethoxy))ethyl beta-N-acetyllactosamine [Ogata 2009]; 2.8 mM for 5-(5-dimethylaminonaphthalene-1-sulfonyl-2-(2-aminoethoxy))ethyl beta-lactose [Ogata 2009]; 0.078 mM for CMP-N-acetylneuraminate (mutant enzyme Y119F, at pH 6.5 and 37°C) [Meng 2013]; 0.092 mM for CMP-N-acetylneuraminate (recombinant wild type enzyme from 293-F cells, at pH 6.5 and 37°C) [Meng 2013]; 0.093 mM for CMP-N-acetylneuraminate (recombinant wild type enzyme from HEK-293 cells, at pH 6.5 and 37°C) [Meng 2013]; 0.095 mM for CMP-N-acetylneuraminate (mutant enzyme K355A, at pH 6.5 and 37°C) [Meng 2013]; 0.1 mM for CMP-N-acetylneuraminate (mutant enzyme Q354A, at pH 6.5 and 37°C) [Meng 2013]; 0.133 mM for CMP-N-acetylneuraminate (mutant enzyme Q232A, at pH 6.5 and 37°C) [Meng 2013]; 0.22 mM for CMP-N-acetylneuraminate (mutant enzyme Y272A, at pH 6.5 and 37°C) [Meng 2013]; 0.365 mM for CMP-N-acetylneuraminate (mutant enzyme D271A, at pH 6.5 and 37°C) [Meng 2013]; 0.4 mM for CMP-N-acetylneuraminate (mutant enzyme F208A, at pH 6.5 and 37°C) [Meng 2013]; 1 mM for beta-D-galactosyl-(1->4)-N-acetyl-beta-D-glucosamine (mutant enzyme F208A, at pH 6.5 and 37°C) [Meng 2013]; 1.1 mM for beta-D-galactosyl-(1->4)-N-acetyl-beta-D-glucosamine (mutant enzyme K355A, at pH 6.5 and 37°C) [Meng 2013]; 1.4 mM for beta-D-galactosyl-(1->4)-N-acetyl-beta-D-glucosamine (recombinant wild type enzyme from HEK-293 cells, at pH 6.5 and 37°C) [Meng 2013]; 1.8 mM for beta-D-galactosyl-(1->4)-N-acetyl-beta-D-glucosamine (mutant enzyme Q354A, at pH 6.5 and 37°C) [Meng 2013]; 1.8 mM for beta-D-galactosyl-(1->4)-N-acetyl-beta-D-glucosamine (mutant enzyme Y119F, at pH 6.5 and 37°C) [Meng 2013]; 1.8 mM for beta-D-galactosyl-(1->4)-N-acetyl-beta-D-glucosamine (recombinant wild type enzyme from 293-F cells, at pH 6.5 and 37°C) [Meng 2013]; 2.6 mM for beta-D-galactosyl-(1->4)-N-acetyl-beta-D-glucosamine (mutant enzyme Q232A, at pH 6.5 and 37°C) [Meng 2013]; 3.5 mM for beta-D-galactosyl-(1->4)-N-acetyl-beta-D-glucosamine (mutant enzyme Y272A, at pH 6.5 and 37°C) [Meng 2013]; 6.5 mM for beta-D-galactosyl-(1->4)-N-acetyl-beta-D-glucosamine (mutant enzyme D271A, at pH 6.5 and 37°C) [Meng 2013]
kcat in Rattus norvegicus: 0.087 s-1 for 5-(5-dimethylaminonaphthalene-1-sulfonyl-2-(2-aminoethoxy))ethyl beta-lactose [Ogata 2009]; 1.13 s-1 for 5-(5-dimethylaminonaphthalene-1-sulfonyl-2-(2-aminoethoxy))ethyl beta-N-acetyllactosamine [Ogata 2009]; 0.05 s-1 for CMP-N-acetylneuraminate (mutant enzyme D271A, at pH 6.5 and 37°C) [Meng 2013]; 0.05 s-1 for CMP-N-acetylneuraminate (mutant enzyme Y272A, at pH 6.5 and 37°C) [Meng 2013]; 0.07 s-1 for beta-D-galactosyl-(1->4)-N-acetyl-beta-D-glucosamine (mutant enzyme Y272A, at pH 6.5 and 37°C) [Meng 2013]; 0.09 s-1 for beta-D-galactosyl-(1->4)-N-acetyl-beta-D-glucosamine (mutant enzyme D271A, at pH 6.5 and 37°C) [Meng 2013]; 0.1 s-1 for CMP-N-acetylneuraminate (mutant enzyme Q232A, at pH 6.5 and 37°C) [Meng 2013]; 0.14 s-1 for beta-D-galactosyl-(1->4)-N-acetyl-beta-D-glucosamine (mutant enzyme Q232A, at pH 6.5 and 37°C) [Meng 2013]; 0.19 s-1 for CMP-N-acetylneuraminate (mutant enzyme F208A, at pH 6.5 and 37°C) [Meng 2013]; 0.31 s-1 for beta-D-galactosyl-(1->4)-N-acetyl-beta-D-glucosamine (mutant enzyme Y119F, at pH 6.5 and 37°C) [Meng 2013]; 0.35 s-1 for beta-D-galactosyl-(1->4)-N-acetyl-beta-D-glucosamine (recombinant wild type enzyme from HEK-293 cells, at pH 6.5 and 37°C) [Meng 2013]; 0.39 s-1 for beta-D-galactosyl-(1->4)-N-acetyl-beta-D-glucosamine (mutant enzyme K355A, at pH 6.5 and 37°C) [Meng 2013]; 0.39 s-1 for CMP-N-acetylneuraminate (mutant enzyme Y119F, at pH 6.5 and 37°C) [Meng 2013]; 0.42 s-1 for CMP-N-acetylneuraminate (mutant enzyme Q354A, at pH 6.5 and 37°C) [Meng 2013]; 0.43 s-1 for beta-D-galactosyl-(1->4)-N-acetyl-beta-D-glucosamine (mutant enzyme F208A, at pH 6.5 and 37°C) [Meng 2013]; 0.49 s-1 for CMP-N-acetylneuraminate (recombinant wild type enzyme from HEK-293 cells, at pH 6.5 and 37°C) [Meng 2013]; 0.59 s-1 for CMP-N-acetylneuraminate (recombinant wild type enzyme from 293-F cells, at pH 6.5 and 37°C) [Meng 2013]; 0.64 s-1 for beta-D-galactosyl-(1->4)-N-acetyl-beta-D-glucosamine (mutant enzyme Q354A, at pH 6.5 and 37°C) [Meng 2013]; 0.67 s-1 for beta-D-galactosyl-(1->4)-N-acetyl-beta-D-glucosamine (recombinant wild type enzyme from 293-F cells, at pH 6.5 and 37°C) [Meng 2013]; 0.69 s-1 for CMP-N-acetylneuraminate (mutant enzyme K355A, at pH 6.5 and 37°C) [Meng 2013]

Enzyme: EC 2.4.3.1: beta-galactoside alpha-(2,6)-sialyltransferase.
KEGG pathways: Glycosphingolipid biosynthesis - lacto and neolacto series; N-Glycan biosynthesis; Other types of O-glycan biosynthesis
MetaCyc pathways: complex N-linked glycan biosynthesis (vertebrates); ganglio-series glycosphingolipids biosynthesis; lacto-series glycosphingolipids biosynthesis; neolacto-series glycosphingolipids biosynthesis; terminal O-glycans residues modification (via type 2 precursor disaccharide)
Protein in Rattus norvegicus: purified enzyme [Gross 1989, Fast 1993]; Sprague-Dawley [Hickman 1970]; studied in [Weinstein 1982a, Weinstein 1982b, Bernacki 1975, Jain 1993, Van Dorst 1996, Dufner 2000, Gross 1995, Galan 2003, Amano 2003, Fenteany 2005, Kajihara 2007, Liu 2009, Damiani 2009]; St6gal1 (P13721) [Datta 1995, Liu 2007, Ogata 2009, Meng 2013]; Sprague-Dawley; purified enzyme [Nagpurkar 1996]; commercial product [Nakamura 1997, Kim 2003]; recombinant enzyme [Galan 2004]; isoform STcys; isoform STtyr [Chen 2003]; St6gal1 (P13721), St6gal2 (Q701R3) (St6gal1 (P13721): ST6GAL1; St6gal2 (Q701R3): ST6GAL2, fragment) [Harduin-Lepers 2005]; St6gal1 (P13721) (male Sprague-Dawley and Wistar rats) [Kitazume 2009]

References:
[Gross 1989] Gross, H.J.; Rose, U.; Krause, J.M.; Paulson, J.C.; Schmid, K.; Feeney, R.E.; Brossmer, R. Transfer of synthetic sialic acid analogues to N- and O-linked glycoprotein glycans using four different mammalian sialyltransferases (1989), Biochemistry, 28, 7386-7392.
[Hickman 1970] Hickman, J.; Ashwell, G.; Morell, A.G.; Van den Hamer, C.J.A.; Scheinberg, I.H. Physical and chemical studies on ceruloplasmin. 8. Preparation of N-acetylneuraminic acid-1-14C-labeled ceruloplasmin (1970), J. Biol. Chem., 245, 759-766.
[Weinstein 1982a] Weinstein, J.; de Souza-e-Silva, U.; Paulson, J.C. Sialylation of glycoprotein oligosaccharides N-linked to asparagine. Enzymatic characterization of a Gal beta 1-3(4)GlcNAc alpha 2-3 sialyltransferase and a Gal beta 1-4GlcNAc alpha 2-6 sialyltransferase from rat liver (1982), J. Biol. Chem., 257, 13845-13853.
[Weinstein 1982b] Weinstein, J.; de Souza-e-Silva, U.; Paulson, J.C. Purification of a Gal beta 1-4GlcNAc alpha 2-6 sialyltransferase and a Gal beta 1-3(4)GlcNAc alpha 2-3 sialyltransferase to homogeneity from rat liver (1982), J. Biol. Chem., 257, 13835-13844.
[Bernacki 1975] Bernacki, R.J.; Gurtoo, H.L. Differential inhibition of rat liver sialyltransferase(s) by various aflatoxins and their metabolites (1975), Res. Commun. Chem. Pathol. Pharmacol., 10, 681-692.
[Fast 1993] Fast, D.G.; Jamieson, J.C.; McCaffrey, G. The role of the carbohydrate chains of Gal beta-1,4-GlcNAc alpha 2,6-sialyltransferase for enzyme activity (1993), Biochim. Biophys. Acta, 1202, 325-330.
[Jain 1993] Jain, N.; Sudhakar, C.; Das, M.R. Regulation of expression of beta-galactoside alpha 2,6-sialyltransferase in a rat tumor, Zajdela ascitic hepatoma (1993), FEBS Lett., 317, 147-151.
[Van Dorst 1996] Van Dorst, J.A.L.M.; Tikkanen, J.M.; Krezdorn, C.H.; Streiff, M.B.; Berger, E.G.; Van Kuik, J.A.; Kamerling, J.P.; Vliegenthart, J.F.G. Exploring the substrate specificities of alpha-2,6- and alpha-2,3-sialyltransferases using synthetic acceptor analogs (1996), Eur. J. Biochem., 242, 674-681.
[Datta 1995] Datta, A.K.; Paulson, J.C. The sialyltransferase 'sialylmotif' participates in binding the donor substrate CMP-NeuAc (1995), J. Biol. Chem., 270, 1497-1500.
[Nagpurkar 1996] Nagpurkar, A.; Hunt, D.; Mookerjea, S. Specific stimulation of alpha 2-6 sialyltransferase activity by a novel cytosolic factor from rat colon (1996), Int. J. Biochem. Cell Biol., 28, 1337-1348.
[Nakamura 1997] Nakamura, M.; Tsunoda, A.; Yanagisawa, K.; Furukawa, Y.; Kikuchi, J.; Iwase, S.; Sakai, T.; Larson, G.; Saito, M. CMP-NeuAc:Galbeta1->4GlcNAc alpha2->6sialyltransferase catalyzes NeuAc transfer to glycolipids (1997), J. Lipid Res., 38, 1795-1806.
[Dufner 2000] Dufner, G.; Schworer, R.; Muller, B.; Schmidt, R.R. Base- and sugar-modified cytidine monophosphate N-acetylneuraminic acid (CMP-Neu5Ac) analogues - synthesis and studies with alpha(2-6)-sialyltransferase from rat liver (2000), Eur. J. Org. Chem., 8, 1467-1482.
[Gross 1995] Gross, H.J.; Brossmer, R. Enzymic transfer of sialic acids modified at C-5 employing four different sialyltransferases (1995), Glycoconjugate J., 12, 739-746.
[Kim 2003] Kim, H.G.; Yang, S.M.; Lee, Y.C.; Do, S.I.; Chung, I.S.; Yang, J.M. High-level expression of human glycosyltransferases in insect cells as biochemically active form (2003), Biochem. Biophys. Res. Commun., 305, 488-493.
[Galan 2003] Galan, M.C.; Venot, A.P.; Boons, G.J. Glycosyltransferase activity can be modulated by small conformational changes of acceptor substrates (2003), Biochemistry, 42, 8522-8529.
[Galan 2004] Galan, M.C.; Dodson, C.S.; Venot, A.P.; Boons, G.J. Glycosyltransferase activity can be selectively modulated by chemical modifications of acceptor substrates (2004), Bioorg. Med. Chem. Lett., 14, 2205-2208.
[Chen 2003] Chen, T.L.; Chen, C.; Bergeron, N.Q.; Close, B.E.; Bohrer, T.J.; Vertel, B.M.; Colley, K.J. The two rat alpha 2,6-sialyltransferase (ST6Gal I) isoforms: evaluation of catalytic activity and intra-Golgi localization (2003), Glycobiology, 13, 109-117.
[Amano 2003] Amano, M.; Galvan, M.; He, J.; Baum, L.G. The ST6Gal I sialyltransferase selectively modifies N-glycans on CD45 to negatively regulate galectin-1-induced CD45 clustering, phosphatase modulation, and T cell death (2003), J. Biol. Chem., 278, 7469-7475.
[Fenteany 2005] Fenteany, F.H.; Colley, K.J. Multiple signals are required for alpha2,6-sialyltransferase (ST6Gal I) oligomerization and Golgi localization (2005), J. Biol. Chem., 280, 5423-5429.
[Harduin-Lepers 2005] Harduin-Lepers, A.; Mollicone, R.; Delannoy, P.; Oriol, R. The animal sialyltransferases and sialyltransferase-related genes: a phylogenetic approach (2005), Glycobiology, 15, 805-817.
[Kajihara 2007] Kajihara, Y.; Kamitani, T.; Sato, R.; Kamei, N.; Miyazaki, T.; Okamoto, R.; Sakakibara, T.; Tsuji, T.; Yamamoto, T. Synthesis of CMP-9-modified-sialic acids as donor substrate analogues for mammalian and bacterial sialyltransferases (2007), Carbohydr. Res., 342, 1680-1688.
[Liu 2007] Liu, S.; Venot, A.; Meng, L.; Tian, F.; Moremen, K.W.; Boons, G.; Prestegard, J.H. Spin-labeled analogs of CMP-NeuAc as NMR probes of the alpha -2,6-sialyltransferase ST6Gal I (2007), Chem. Biol., 14, 409-418.
[Liu 2009] Liu, S.; Meng, L.; Moremen, K.W.; Prestegard, J.H. Nuclear magnetic resonance structural characterization of substrates bound to the alpha-2,6-sialyltransferase, ST6Gal-I (2009), Biochemistry, 48, 11211-11219.
[Ogata 2009] Ogata, M.; Nakajima, M.; Kato, T.; Obara, T.; Yagi, H.; Kato, K.; Usui, T.; Park, E.Y. Synthesis of sialoglycopolypeptide for potentially blocking influenza virus infection using a rat alpha2,6-sialyltransferase expressed in BmNPV bacmid-injected silkworm larvae (2009), BMC Biotechnol., 9, 54.
[Kitazume 2009] Kitazume, S.; Oka, R.; Ogawa, K.; Futakawa, S.; Hagiwara, Y.; Takikawa, H.; Kato, M.; Kasahara, A.; Miyoshi, E.; Taniguchi, N.; Hashimoto, Y. Molecular insights into beta-galactoside alpha2,6-sialyltransferase secretion in vivo (2009), Glycobiology, 19, 479-487.
[Damiani 2009] Damiani, R.; Oliveira, J.E.; Vorauer-Uhl, K.; Peroni, C.N.; Vianna, E.G.; Bartolini, P.; Ribela, M.T. Stable expression of a human-like sialylated recombinant thyrotropin in a Chinese hamster ovary cell line expressing alpha2,6-sialyltransferase (2009), Protein Expr. Purif., 67, 7-14.
[Meng 2013] Meng, L.; Forouhar, F.; Thieker, D.; Gao, Z.; Ramiah, A.; Moniz, H.; Xiang, Y.; Seetharaman, J.; Milaninia, S.; Su, M.; Bridger, R.; Veillon, L.; Azadi, P.; Kornhaber, G.; Wells, L.; Montelione, G.T.; Woods, R.J.; Tong, L.; Moremen, K.W. Enzymatic basis for N-glycan sialylation: structure of rat alpha2,6-sialyltransferase (ST6GAL1) reveals conserved and unique features for glycan sialylation (2013), J. Biol. Chem., 288, 34680-34698.